Relations of Homo sapiens RAB1A in PhosphoSitePlus, through Pathway Commons

RAB1A has its phosphorylation controlled by MAP3K7 [PMID 20736484, 22617229, 23186163, 23312004, 24719451, 27251275 and 2 more].